Reaction: pentahomomethionine,[NADPH---hemoprotein reductase]:oxygen oxidoreductase
KEGG reaction R08674

Equation:
Pentahomomethionine + 2 [Reduced NADPH---hemoprotein reductase] + 2 Oxygen <=> 8-Methylthiooctanaldoxime + 2 [Oxidized NADPH---hemoprotein reductase] + CO2 + 3 H2O

Compounds:
- H2O (C00001, H2O)
- Oxygen (C00007, O2)
- CO2 (C00011, CO2)
- [Reduced NADPH---hemoprotein reductase] (C03024)
- [Oxidized NADPH---hemoprotein reductase] (C03161)
- Pentahomomethionine (C17229, C10H21NO2S)
- 8-Methylthiooctanaldoxime (C17251, C9H19NOS)

Substrate-product pairs:
- Pentahomomethionine / 8-Methylthiooctanaldoxime (RC02295)

Pathways:
- 2-Oxocarboxylic acid metabolism (map01210)

Enzymes:
- homomethionine N-monooxygenase (EC 1.14.14.42)

Orthologs:
- homomethionine N-monooxygenase (CYP79F1, K12154): Arabidopsis CYP79F1
- homomethionine N-monooxygenase (CYP79F2, K12155): Arabidopsis CYP79F2

Comment:
- multi-step reaction (similar to R10671, R00730+R04460+R07190)

Cross-references:
- RHEA: 33294
